EC 4.3.3.7: 4-hydroxy-tetrahydrodipicolinate synthase (BRENDA) (part 6 of 6)
Reaction: pyruvate + L-aspartate-4-semialdehyde = (2S,4S)-4-hydroxy-2,3,4,5-tetrahydrodipicolinate + H2O

Shrivastava, P.; Navratna, V.; Silla, Y.; Dewangan, R.P.; Pramanik, A.; Chaudhary, S.; Rayasam, G.; Kumar, A.; Gopal, B.; Ramachandran, S. Inhibition of Mycobacterium tuberculosis dihydrodipicolinate synthase by alpha-ketopimelic acid and its other structural analogues (2016), Sci. Rep., 6, 30827 .
Organisms: Mycobacterium tuberculosis, Mycobacterium tuberculosis H37Rv
Inhibitors (-): methyl 5-(carbamoylamino)-5-oxopentanoate (maximal inhibition of 65% (highest inhibition achieved relative to that in absence of inhibitor by varying the concentration of the inhibitor at a given concentration of other substrates pyruvate 0.5 mM and 0.4 mM L-aspartate-4-semialdehyde), in a coupled assay with recombinant dihydrodipicolinate reductase) [Mycobacterium tuberculosis]; methyl 6-oxo-6-(2H-tetrazol-5-yl)hexanoate (maximal inhibition of 35% (highest inhibition achieved relative to that in absence of inhibitor by varying the concentration of the inhibitor at a given concentration of other substrates pyruvate 0.5 mM and 0.4 mM L-aspartate-4-semialdehyde), in a coupled assay with recombinant dihydrodipicolinate reductase) [Mycobacterium tuberculosis]; methyl 7-amino-6,7-dioxoheptanoate (maximal inhibition of 24% (highest inhibition achieved relative to that in absence of inhibitor by varying the concentration of the inhibitor at a given concentration of other substrates pyruvate 0.5 mM and 0.4 mM L-aspartate-4-semialdehyde), in a coupled assay with recombinant dihydrodipicolinate reductase) [Mycobacterium tuberculosis]; methyl 7-amino-6-hydroxy-7-oxoheptanoate (maximal inhibition of 28% (highest inhibition achieved relative to that in absence of inhibitor by varying the concentration of the inhibitor at a given concentration of other substrates pyruvate 0.5 mM and 0.4 mM L-aspartate-4-semialdehyde), in a coupled assay with recombinant dihydrodipicolinate reductase) [Mycobacterium tuberculosis]; molecular descriptors analysis shows that ligands with polar surface area of 91.7 A are likely inhibitors [Mycobacterium tuberculosis]; N1-(4-amino-4-oxobutyl)-N1-methylethanediamide (maximal inhibition of 40% (highest inhibition achieved relative to that in absence of inhibitor by varying the concentration of the inhibitor at a given concentration of other substrates pyruvate 0.5 mM and 0.4 mM L-aspartate-4-semialdehyde), in a coupled assay with recombinant dihydrodipicolinate reductase) [Mycobacterium tuberculosis]; [(4-amino-4-oxobutyl)(methyl)amino](oxo)acetic acid (maximal inhibition of 44% (highest inhibition achieved relative to that in absence of inhibitor by varying the concentration of the inhibitor at a given concentration of other substrates pyruvate 0.5 mM and 0.4 mM L-aspartate-4-semialdehyde), in a coupled assay with recombinant dihydrodipicolinate reductase) [Mycobacterium tuberculosis]
Ki: 0.021 mM for 2-oxopimelate (pH 7.4, 37°C) [Mycobacterium tuberculosis]
IC50: 0.0325 mM for 2-oxopimelate (pH 7.4, 37°C) [Mycobacterium tuberculosis]
Crystal structure: micro-batch method and hanging drop vapour diffusion methods of crystallization [Mycobacterium tuberculosis]
Cloning: the dapA open reading frame is cloned in the expression vector pET28a for expression as N-terminal 6 x His-tagged protein [Mycobacterium tuberculosis]
Names used: DapA [Mycobacterium tuberculosis]

Christensen, J.B.; Soares da Costa, T.P.; Faou, P.; Pearce, F.G.; Panjikar, S.; Perugini, M.A. Structure and function of cyanobacterial DHDPS and DHDPR (2016), Sci. Rep., 6, 37111 .
Organisms: Trichormus variabilis
Protein: dapB (Q3MFY8)
Substrates and products: pyruvate + L-aspartate-4-semialdehyde -> (2S,4S)-4-hydroxy-2,3,4,5-tetrahydrodipicolinate + H2O
Inhibitors (-): (S)-lysine
IC50: 0.068 mM for (S)-lysine (30°C, pH not specified in the publication)
KM: 0.14 mM for L-aspartate-4-semialdehyde (30°C, pH not specified in the publication); 0.41 mM for pyruvate (30°C, pH not specified in the publication)
Subunits: homotetramer
Molecular weight: 147000 Da (analytical ultracentrifugation)
Temperature optimum: 30 °C (assay at)
Crystal structure: crystal structure is determined at 1.92 A
Cloning: expression in Escherichia coli as His-tagged construct
Names used: DHDPS

Mank, N.; Arnette, A.; Klapper, V.; Offermann, L.; Chruszcz, M. Structure of dihydrodipicolinate synthase from the commensal bacterium Bacteroides thetaiotaomicron at 2.1 A resolution (2015), Acta Crystallogr. Sect. F, 71, 449-454 .
Organisms: Bacteroides thetaiotaomicron, Bacteroides thetaiotaomicron ATCC 29148
Protein: BT_2814 (Q8A3Z0) [Bacteroides thetaiotaomicron, Bacteroides thetaiotaomicron ATCC 29148]
Natural substrates and products: pyruvate + L-aspartate-4-semialdehyde -> (2S,4S)-4-hydroxy-2,3,4,5-tetrahydrodipicolinate + H2O (the enzyme catalyzes a step of the diaminopimelate biosynthetic pathway of lysine) [Bacteroides thetaiotaomicron, Bacteroides thetaiotaomicron ATCC 29148]
Substrates and products: pyruvate + L-aspartate-4-semialdehyde -> (2S,4S)-4-hydroxy-2,3,4,5-tetrahydrodipicolinate + H2O [Bacteroides thetaiotaomicron, Bacteroides thetaiotaomicron ATCC 29148]
Function: metabolism (the enzyme catalyzes a step of the diaminopimelate biosynthetic pathway of lysine) [Bacteroides thetaiotaomicron]
Crystal structure: sitting-drop vapor-diffusion method at room temperature [Bacteroides thetaiotaomicron]
Cloning: expression in Escherichia coli [Bacteroides thetaiotaomicron]
Names used: DapA [Bacteroides thetaiotaomicron]

Naqvi, K.F.; Staker, B.L.; Dobson, R.C.; Serbzhinskiy, D.; Sankaran, B.; Myler, P.J.; Hudson, A.O. Cloning, expression, purification, crystallization and X-ray diffraction analysis of dihydrodipicolinate synthase from the human pathogenic bacterium Bartonella henselae strain Houston-1 at 2.1 A resolution (2016), Acta Crystallogr. Sect. F, 72, 2-9 .
Organisms: Bartonella henselae, Bartonella henselae ATCC 49882, Bartonella henselae Houston 1
Protein: dapA (Q6G468) [Bartonella henselae, Bartonella henselae ATCC 49882, Bartonella henselae Houston 1]
Natural substrates and products: pyruvate + L-aspartate-4-semialdehyde -> (2S,4S)-4-hydroxy-2,3,4,5-tetrahydrodipicolinate + H2O (the enzyme catalyzes the committed step in the synthesis of diaminopimelate and lysine to facilitate peptidoglycan and protein synthesis) [Bartonella henselae, Bartonella henselae ATCC 49882, Bartonella henselae Houston 1]
Substrates and products: pyruvate + L-aspartate-4-semialdehyde -> (2S,4S)-4-hydroxy-2,3,4,5-tetrahydrodipicolinate + H2O [Bartonella henselae, Bartonella henselae ATCC 49882, Bartonella henselae Houston 1]
Function: metabolism (the enzyme catalyzes the committed step in the synthesis of diaminopimelate and lysine to facilitate peptidoglycan and protein synthesis) [Bartonella henselae]
Subunits: tetramer [Bartonella henselae]
Crystal structure: sitting-drop vapor-diffusion [Bartonella henselae]; sitting-drop vapor-diffusion, protein crystals are grown in conditions consisting of 20%(w/v) PEG 4000, 100 mM sodium citrate tribasic pH 5.5 and diffract to 2.10 A resolution. They belonged to space group P2(1)2(1)2(1), with unit-cell parameters a = 79.96, b = 106.33, c = 136.25 A [Bartonella henselae]
Names used: DapA [Bartonella henselae]

Karsten, W.E.; Nimmo, S.A.; Liu, J.; Chooback, L. Identification of 2, 3-dihydrodipicolinate as the product of the dihydrodipicolinate synthase reaction from Escherichia coli (2018), Arch. Biochem. Biophys., 653, 50-62 .
Organisms: Escherichia coli, Escherichia coli JM109
Substrates and products: pyruvate + L-aspartate-4-semialdehyde -> 2,3-dihydrodipicolinate + ? (2,3-dihydrodipicolinate is the product of the synthase reaction. One or more of the NMR peaks previously assigned to the product of the dihydrodipicolinate synthase reaction, presumed to be (4S)-4-hydroxy-2,3,4,5-tetrahydro-(2S)-dipicolinate, actually arises from a non-enzymatic reaction) [Escherichia coli, Escherichia coli JM109]
Function: physiological function (the enzyme catalyzes a step in the pathway for the biosynthesis of L-lysine) [Escherichia coli]
Names used: DapA [Escherichia coli]; DHDPS [Escherichia coli]

Xu, J.; Han, M.; Ren, X.; Zhang, W. Modification of aspartokinase III and dihydrodipicolinate synthetase increases the production of L-lysine in Escherichia coli (2016), Biochem. Eng. J., 114, 79-86 .
Organisms: Escherichia coli, Escherichia coli LATR11
Protein: dapA (P0A6L2) (strain LATR11 is derived from the wild-type strain Escherichia coli MG1655) [Escherichia coli, Escherichia coli LATR11]
Variants: H118Y mutant enzyme H56K is more conducive to L-lysine production than mutant H118Y [Escherichia coli]; H56K mutant enzyme H56K is more conducive to L-lysine production than mutant H118Y [Escherichia coli]
Application: food industry L-lysine, one of the essential amino acids required for nutrition in animals and humans, is widely used in the food industry, medical industry, etc. L-lysine has been mainly produced by microbial fermentation employing mutant strains of bacteria. An L-lysine high-yielding strain is developed by modification of aspartokinase III and dihydrodipicolinate synthetase [Escherichia coli]; medicine L-lysine, one of the essential amino acids required for nutritionin animals and humans, is widely used in the food industry, medical industry, etc. L-lysine has been mainly produced by microbial fermentation employing mutant strains of bacteria. An L-lysine high-yielding strain is developed by modification of aspartokinase III and dihydrodipicolinate synthetase [Escherichia coli]
Names used: DHDPS [Escherichia coli]

Sowole, M.A.; Simpson, S.; Skovpen, Y.V.; Palmer, D.R.; Konermann, L. Evidence of allosteric enzyme regulation via changes in conformational dynamics A hydrogen/deuterium exchange investigation of dihydrodipicolinate synthase (2016), Biochemistry, 55, 5413-5422 .
Organisms: Campylobacter jejuni
Natural substrates and products: pyruvate + L-aspartate-4-semialdehyde -> (2S,4S)-4-hydroxy-2,3,4,5-tetrahydrodipicolinate + H2O
Inhibitors (-): bis-lysine; L-lysine (allosteric inhihitor. Allostery is mediated by changes in the extent of thermally activated conformational fluctuations)
Function: metabolism (the enzyme catalyzes a step of the diaminopimelate biosynthetic pathway of lysine)
Subunits: tetramer
Application: drug development (the enzyme is a promising antibiotic target); pharmacology (the enzyme is a promising antibiotic target)
Names used: CjDHDPS

Ren, W.; Tao, J.; Shi, D.; Chen, W.; Chen, C. Involvement of a dihydrodipicolinate synthase gene (FaDHDPS1) in fungal development, pathogenesis and stress responses in Fusarium asiaticum (2018), BMC Microbiol., 18, 128 .
Organisms: Fusarium asiaticum
Function: malfunction (the FaDHDPS1 deletion mutant is defective in conidiation, virulence and deoxynivalenol biosynthesis. In addition, deletion of FaDHDPS1 results in tolerance to sodium pyruvate, lysine, low temperature and Congo red); physiological function (FaDHDPS1 plays an important role in the regulation of vegetative differentiation, pathogenesis and adaption to multiple stresses in Fusarium asiaticum. It is involved in diverse cellular processes in filamentous fungi Fusarium asiaticum, including conidiation, conidial germination, cell wall pressure response, low temperature tolerance, carbon/nitrogen sources utilization, secondary metabolism and virulence)
Localisation: cytoplasm
Source tissue: conidium
Names used: FaDHDPS

Skovpen, Y.V.; Conly, C.J.; Sanders, D.A.; Palmer, D.R. Biomimetic design results in a potent allosteric inhibitor of dihydrodipicolinate synthase from Campylobacter jejuni (2016), J. Am. Chem. Soc., 138, 2014-2020 .
Organisms: Campylobacter jejuni
Natural substrates and products: pyruvate + L-aspartate-4-semialdehyde -> (2S,4S)-4-hydroxy-2,3,4,5-tetrahydrodipicolinate + H2O
Inhibitors (-): bislysine (bislysine is a mixed partial inhibitor with respect to the first substrate, pyruvate, and a noncompetitive partial inhibitor with respect to L-aspartate-4-semialdehyde); L-lysine (allosteric inhibitor)
Ki: 0.0002 mM for bislysine (pH 8.0, 25°C)
Variants: Y110F (the mutant enzyme is resistant to lysine inhibition)
Crystal structure: crystals are grown in a solution of 0.28 M sodium acetate, 30% PEG 4000, 0.1 M TRIS pH 8.5 using the hanging drop vapor diffusion method
Application: drug development (the enzyme is a target for antibiotics); pharmacology (the enzyme is a target for antibiotics)
Names used: DHDPS

Gupta, R.; Hogan, C.J.; Perugini, M.A.; Soares da Costa, T.P. Characterization of recombinant dihydrodipicolinate synthase from the bread wheat Triticum aestivum (2018), Planta, 248, 381-391 .
Organisms: Triticum aestivum
Protein: P24846
Natural substrates and products: pyruvate + L-aspartate-4-semialdehyde -> (2S,4S)-4-hydroxy-2,3,4,5-tetrahydrodipicolinate + H2O (the enzyme catalyzes the first committed step in the lysine biosynthesis pathway of plants)
Inhibitors (-): L-lysine
IC50: 0.033 mM for L-lysine (pH 8.0, 30°C)
KM: 0.07 mM for L-aspartate-4-semialdehyde (pH 8.0, 30°C); 0.45 mM for pyruvate (pH 8.0, 30°C)
kcat: 56 s-1 for L-aspartate-4-semialdehyde (pH 8.0, 30°C)
Function: metabolism (the enzyme catalyzes the first committed step in the lysine biosynthesis pathway of plants)
Subunits: tetramer
Cloning: expression in Escherichia coli
Names used: DHDPS

Gupta, R.; Soares da Costa, T.P.; Faou, P.; Dogovski, C.; Perugini, M.A. Comparison of untagged and his-tagged dihydrodipicolinate synthase from the enteric pathogen Vibrio cholerae (2018), Protein Expr. Purif., 145, 85-93 .
Organisms: Vibrio cholerae, Vibrio cholerae O395
Protein: dapA (A5F699) [Vibrio cholerae, Vibrio cholerae O395]
Natural substrates and products: pyruvate + L-aspartate-4-semialdehyde -> (2S,4S)-4-hydroxy-2,3,4,5-tetrahydrodipicolinate + H2O (the enzyme catalyzes the first committed step in the diaminopimelate pathway) [Vibrio cholerae, Vibrio cholerae O395]
Substrates and products: pyruvate + L-aspartate-4-semialdehyde -> (2S,4S)-4-hydroxy-2,3,4,5-tetrahydrodipicolinate + H2O [Vibrio cholerae, Vibrio cholerae O395]
KM: 0.08 mM for L-aspartate-4-semialdehyde (pH 8.0, 30°C, untagged enzyme) [Vibrio cholerae]; 0.09 mM for L-aspartate-4-semialdehyde (pH 8.0, 30°C, His-tagged enzyme) [Vibrio cholerae]; 0.14 mM for pyruvate (pH 8.0, 30°C, untagged enzyme) [Vibrio cholerae]; 0.15 mM for pyruvate (pH 8.0, 30°C, His-tagged enzyme) [Vibrio cholerae]
kcat: 34 s-1 for pyruvate (pH 8.0, 30°C, untagged enzyme) [Vibrio cholerae]; 34 s-1 for L-aspartate-4-semialdehyde (pH 8.0, 30°C, untagged enzyme) [Vibrio cholerae]; 46 s-1 for pyruvate (pH 8.0, 30°C, His-tagged enzyme) [Vibrio cholerae]; 46 s-1 for L-aspartate-4-semialdehyde (pH 8.0, 30°C, His-tagged enzyme) [Vibrio cholerae]
Specific activity: 75.6 µmol/min/mg (pH 8.0, 30°C, untagged enzyme) [Vibrio cholerae]; 112 µmol/min/mg (pH 8.0, 30°C, His-tagged enzyme) [Vibrio cholerae]
Function: metabolism (the enzyme catalyzes the first committed step in the diaminopimelate pathway) [Vibrio cholerae]
Subunits: dimer (2 * 31000, SDS-PAGE, recombinant untagged recombinant enzyme) [Vibrio cholerae]; dimer (2 * 33000, SDS-PAGE, recombinant His-tagged recombinant enzyme) [Vibrio cholerae]
Molecular weight: 63000 Da (recombinant untagged recombinant enzyme) [Vibrio cholerae]; 68000 Da (recombinant His-tagged recombinant enzyme) [Vibrio cholerae]
Purification: recombinant untagged and His-tagged enzymes [Vibrio cholerae]
Application: drug development (the enzyme is an anti-cholera target) [Vibrio cholerae]; pharmacology (the enzyme is an anti-cholera target) [Vibrio cholerae]
Names used: DHDPS [Vibrio cholerae]